beta-amanitin
Homo sapiens, Comparative Toxicogenomics Database, MeSH C049197

Effects on cell and tissue processes:
- benzyloxycarbonylvalyl-alanyl-aspartyl fluoromethyl ketone inhibits the reaction [beta-amanitin results in increased positive regulation of cell death], in Intestine, Large, Cell Line, Tumor, Hep G2 Cells (PMID 38641045)
- beta-amanitin results in increased positive regulation of cell death, in Intestine, Large, Cell Line, Tumor, Hep G2 Cells (PMID 38641045)
